MNXR193510: reaction in the MetaNetX namespace

Reaction: UDP + alpha-D-Gal-(1->3)-alpha-L-FucNAm-(1->3)-alpha-D-GlcNAc-PP-undecaprenol + H(+) = UDP-alpha-D-galactose + alpha-L-FucNAm-(1->3)-alpha-D-GlcNAc-PP-undecaprenol
Mass and charge balanced.
EC numbers: 2.4.1

The same reaction in each source database:
- MetaCyc RXN-21900: UDP-alpha-D-galactose + alpha-L-FucNAm-(1->3)-alpha-D-GlcNAc-PP-undecaprenol => UDP + alpha-D-Gal-(1->3)-alpha-L-FucNAm-(1->3)-alpha-D-GlcNAc-PP-undecaprenol + H+
